SynGO synapse annotation of Magi2
Organism: Rattus norvegicus
Type: Gene Ontology causal activity model
Rationale: Fig. 1, MAGI2 overexpression in hippocampal neurons increase dendritic spines head width, the proportion of mushroom-type spines and maturation of dendritic spines. Literal: "Following S-SCAM expression, as shown in Figure 1C-E, there was a specific increase in spine head width by 24%... with no significant change in the spine length.... The cumulative plot of spine head width showed a uniform right shift, indicating that S-SCAM overexpression targeted all spines rather than a specific population (Fig. 1F; p < 0.001). Cumulative plot analysis of dendritic spine length did not show a significant difference between GFP control and S-SCAM overexpressed neurons (Fig. 1G; p = 0.35). The increase of spine head width after S-SCAM overexpression was accompanied by the increased proportion of mushroom-type spines (46% for GFP vs 62% for S-SCAM; p < 0.05) while decreasing the proportion of thin-type spines (37% for GFP vs 24% for S-SCAM; p < 0.05; Fig. 1H). There was no significant difference in stubby-type (16% GFP vs 12% S-SCAM; p = 0.33) and forked-type spines (1% GFP vs 2% S-SCAM; p = 0.17) following S-SCAM transfection. These results collectively indicate that increasing S-SCAM levels in hippocampal neurons promote the maturation of dendritic spines." Fig. 2, MAGI2 overexpression modify synaptic levels of some PSD proteins in excitatory synapses of hippocampal neurons Literal: "S-SCAM overexpression drastically increased GKAP puncta intensity at dendritic spines by 2.5-fold (Fig. 2A,B), when compared with nontransfected (Non-txf) neighboring neurons.... The increase of synaptic GKAP levels after S-SCAM overexpression was accompanied by a small decrease (14%) in GKAP puncta density ... (Fig. 2C), which was smaller than the decrease in spine density (~40% reduction; Fig. 1B). Further analyses indicated that S-SCAM overexpression increased the population of dendritic spines containing multiple GKAP puncta at the expense of single puncta spines ... (Fig. 2D,E). In contrast to GKAP, increased S-SCAM levels led to only a modest (1.2-fold) increase of PSD-95 intensity at dendritic spines ...(Fig. 2A,B). Surprisingly, despite the large increase in GKAP levels at dendritic spines, the levels of Shank, a GKAP-binding scaffolding protein, were reduced by 17% ... (Fig. 2A,B). Furthermore, the puncta densities of both PSD-95 and Shank were greatly reduced (by 44% for PSD-95; by 62% for Shank ...) (Fig. 2C), to a degree greater than the spine density reduction (by 30%; Fig. 1B).Together, these results demonstrate that increasing S-SCAM levels led to drastic changes in the protein composition of PSD scaffolding proteins." Fig. 3, MAGI2 overexpression specifically increases AMPA-type glutamate receptors at synapses. Literal: "We have found that increasing S-SCAM levels in hippocampal neurons led to a drastic increase in the amount of all three major GluA subunits (GluA1, GluA2, and GluA3) at dendritic spines (Fig. 3A,B). Surface staining of these proteins indicated that S-SCAM increased the surface expression of GluA1 (sGluA1) and GluA2 (sGluA2) at the dendritic spines as well (Fig. 3C,D).... However, the total expression levels of these proteins, as measured by the staining intensities in the soma and dendrites, did not change significantly (Fig. 3A; quantified in 3B). This suggests that the increase of AMPARs in the dendritic spine came at the expense of AMPARs localized outside dendritic spines. Since S-SCAM overexpression promoted the maturation of dendritic spines, we also examined the number of dendritic spines lacking sGluA2, which measures silent synapses indirectly. Remarkably, as shown in a Figure 3E, S-SCAM overexpression greatly reduced the percentage of the spines lacking sGluA2 ..., consistent with synapse maturation. Blocking NMDAR activity withAPV( 100miroM) did not prevent the S-SCAM-induced increase of sGluA2 levels (Fig. 3F,G...), indicating that the increase of AMPAR by S-SCAM overexpression is an activity-independent process. In contrast to AMPAR, GluN1 or GluN2B levels at dendritic spines were not significantly affected by S-SCAM overexpression (Fig. 3H, I), indicating that S-SCAM overexpression specifically increased AMPAR levels at synapses. Together, these data indicate that S-SCAM overexpression promoted the accumulation and/or stabilization of AMPARs at dendritic spines." Fig. 4D-O, MAGI2 knockdown by RNAi reduces surface AMPARs and led to the loss of dendritic spines Litaral: "We first examined the effect of S-SCAM RNAi on GluA2, a major subunit of AMPARs in the hippocampal neurons. S-SCAM RNAi reduced both the intensity and number of sGluA2 puncta significantly (Fig. 4D-F). The reduction of sGluA2 intensity started to show as early as 1 d post-transfection of S-SCAM RNAi and reached 60% of control levels 3 d post-transfection (Fig. 4E). The reduction of sGluA2 puncta density became statistically significant 2 d post-transfection (Fig. 4F) and was reduced to 17% of control level after 3 d... The reduction in sGluA2 was accompanied by a significant increase in the proportion of dendritic spines lacking sGluA2 staining ... (Fig. 4G). These data clearly indicate that S-SCAM RNAi removes sGluA2 from dendritic spines. S-SCAM RNAi also had a dramatic effect on dendritic spines Fig. 4B,D; GFP channels). Knockdown of S-SCAM reduced the dendritic spine density (Fig. 4H) and the size of dendritic spines ... (Fig. 4I). Furthermore, S-SCAM knockdown increased the proportion of stubby spines at the expense of mushroom-type mature spines (Fig. 4J). These data suggest that losing S-SCAM from synapses promotes the collapse of mushroom-type dendritic spines to stubby ones, which are eliminated eventually. Consistent with the reduction in the number of dendritic spines, S-SCAM RNAi greatly reduced the puncta density of PSD-95 ... (Fig. 4K,L) and Bassoon ... (Fig. 4L), indicating the reduction of overall synapse numbers. To further confirm the specificity of S-SCAM RNAi effect, we performed a "rescue" experiment with S-SCAM RNAi-resistant S-SCAM .... When rescuing S-SCAM-r was coexpressed with S-SCAM RNAi, the amount of sGluR2 was increased to a level similar to S-SCAM overexpression (Fig. 4M,N) and the number of dendritic spines was similarly restored (Fig. 4O). Thus, the effect of S-SCAM RNAi on AMPARs and dendritic spines was specifically related to the loss of S-SCAM proteins and not caused by non specific effect of RNAi. Together, these data point out that S-SCAM is an essential scaffolding molecule for the stabilization/maintenance of AMPARs and dendritic spines. Fig. 5, MAGI2 specifically modulates AMPAR-mediated synaptic transmission. Litaral: "we measured AMPAR mEPSCs after transfecting dissociated hippocampal culture neurons with S-SCAM or S-SCAM RNAi constructs. Increasing S-SCAM levels enhanced AMPA mEPSC amplitudes ... (Fig. 5A-C), while S-SCAM RNAi reduces AMPA mEPSC amplitudes ... (Fig. 5A-C). We did not observe significant changes in the AMPA mEPSC frequency after S-SCAM overexpression ... despite the reduction in dendritic spine density. This is likely due to the "unsilencing" of silent synapses by acquiring AMPAR (Fig. 3E). In contrast, S-SCAM RNAi greatly reduced mEPSC frequency ... consistent with the reduction in synapse numbers after S-SCAM RNAi (Fig. 4H). Therefore, S-SCAM levels directly influence synaptic AMPAR levels. S-SCAM overexpression in CA1 pyramidal neurons of hippocampal slices cultured by sindbis virus infection drastically increased AMPAR-mediated synaptic transmission measured at -60 mV ... (Fig. 5E,F). In contrast, we did not detect significant changes in the NMDAR-mediated responses measured at +40 mV ... (Fig. 5E,G), indicating that S-SCAM overexpression did not affect NMDAR-mediated synaptic transmission significantly. Importantly, S-SCAM-infected neurons showed a significant increase in the AMPA/NMDA ratio ... (Fig. 5H), indicating that S-SCAM overexpression specifically increased the AMPA component of excitatory synaptic transmission. We did not find a significant difference in the PPR of S-SCAM-infected CA1 neurons from uninfected neighboring neurons (Fig. 5I, J ), indicating that S-SCAM overexpression did not change presynaptic function significantly." Fig. 8C-F MAGI2 overexpression blocks NMDA-induced AMPAR internalization and induction of hippocampal LTD. Literal: "Consistent with this idea, hippocampal CA1 neurons infected with S-SCAM-virus indeed showed no induction of LTD (Fig. 8C,D)... In contrast, neighboring uninfected CA1 neurons exhibited a pathway-specific robust and stable LTD. ... Inclusion of APV in the bathing medium completely abolished the LTD formation indicating that the LTD is NMDAR dependent. CA1 neurons transfected with S-SCAM RNAi showed normal LTD indistinguishable from Non-txf neighboring neurons (Fig. 8E,F). Together, these results suggest that S-SCAM is not involved in the regulation of LTD-forming AMPAR pool.". Experimental description: Experiments of MAGI2 overexpression and knockdown with sh-interference are made in rat. Literal from M&M "Neuron transfection and immunocytochemistry. Dissociated hippocampal neuron culture was prepared from E18 embryos of either sex as described previously (Lee et al., 2002)". 9/11/2017 Pim - Species of overexpressed MAGI2 protein was not stated: "Myc- or GFP-tagged S-SCAM expression constructs were obtained from Dr. Y. Hata (Tokyo Medical and Dental University, Tokyo, Japan)"
Gene products: Magi2

Annotated activities:
1. activity of Magi2 [RNAi, cell-based assay, confocal microscopy, immunodetection assay, over expression analysis: PMID 22593065]
   part of: regulation of neurotransmitter receptor localization to postsynaptic specialization membrane (occurs in glutamatergic synapse (part of hippocampal formation)) [PMID 22593065]